Pathway figure: Transforming growth factor-beta in immune suppression and chronic inflammation of squamous cell carcinomas
Paper: The role of transforming growth factor-beta in immune suppression and chronic inflammation of squamous cell carcinomas. Alexander A. Strait, et al. Mol Carcinog. ;59(7):745-753. PMC7282943, F1
Automatic matches of the figure's words to Homo sapiens gene names (unchecked): TGFBR1, TRAF6, TRAF4, RHO, SMAD2, SMAD3, SMAD7, SMAD4
Automatic matches of the figure's words to Mus musculus gene names (unchecked): ras, Tgfbr1, Tgfbr2, Traf6, Traf4, Rho, Smad2, Smad3, Smad7, Smad4

Caption: A simplified schematic of the TGFβ signaling pathway. The TGFβ receptor complex is a heterotetramer of TGFβRI and TGFβRII dimers. Upon TGFβ ligand binding, the TGFβ receptor phosphorylates Smad2 and Smad3, which then form a complex with Smad4 that localizes to the nucleus, binds to SBEs at genetic loci and regulates downstream transcription. Smad7 is a genetic product of canonical TGFβ signaling that inhibits this process. Additionally, the TGFβR complex can activate non-canonical signaling pathways independently of Smad proteins.
